4-hydroxybenzaldehyde:NADP+ oxidoreductase
KEGG reaction R01294

[Equation]
4-Hydroxybenzaldehyde + NADP+ + H2O <=> 4-Hydroxybenzoate + NADPH + H+

[Compounds]
H2O (C00001, H2O)
NADPH (C00005, C21H30N7O17P3)
NADP+ (C00006, C21H29N7O17P3)
H+ (C00080, H)
4-Hydroxybenzoate (C00156, C7H6O3)
4-Hydroxybenzaldehyde (C00633, C7H6O2)

[Substrate-product pairs]
NADPH / NADP+ (RC00001)
4-Hydroxybenzoate / 4-Hydroxybenzaldehyde (RC00075)

[Pathways]
Toluene degradation (map00623)
Aminobenzoate degradation (map00627)
Microbial metabolism in diverse environments (map01120)

[Enzymes]
benzaldehyde dehydrogenase (NADP+) (EC 1.2.1.7)
4-hydroxybenzaldehyde dehydrogenase (NADP+) (EC 1.2.1.96)

[Orthologs]
4-hydroxybenzaldehyde dehydrogenase (NADP+) (pchA, K20199)

[Cross-references]
RHEA: 47939
